# complement component 8 subunit beta
KEGG ortholog K03998
Symbol: C8B

Pathways
  Complement and coagulation cascades (map04610)
  Regulation of actin cytoskeleton (map04810)
  Prion disease (map05020)
  Amoebiasis (map05146)
  Coronavirus disease - COVID-19 (map05171)
  Systemic lupus erythematosus (map05322)

Diseases
  Late complement pathway defects (H00103)

Genes in model organisms
  Homo sapiens (human): C8B
  Mus musculus (house mouse): C8b
  Rattus norvegicus (rat): C8b
  Danio rerio (zebrafish): c8b

References
  Musingarimi P1 et al. Interaction between the C8 alpha-gamma and C8 beta subunits of human complement C8: role of the C8 beta N-terminal thrombospondin type 1 module and membrane attack complex/perforin domain. Biochemistry 41:11255-60 (2002) doi:10.1021/bi026207h
  Howard OM et al. Complementary DNA and derived amino acid sequence of the beta subunit of human complement protein C8: identification of a close structural and ancestral relationship to the alpha subunit and C9. Biochemistry 26:3565-70 (1987) PMID:2820472
